Type: small molecule
Organism: Homo sapiens

Curated causal relations that act on it:
PNPLA6 (Patatin-like phospholipase domain-containing protein 6) up-regulates the quantity of [this small molecule] by chemical modification.
  Evidence (PMID 25033069; Homo sapiens): PNPLA6 encodes NTE, a lysophospholipase that converts lysophosphatidylcholine (LPC) to glycerophosphocholine. PNPLA6 is expressed in neurons throughout the brain, particularly in the cortex, Purkinje cells of the cerebellum, and hippocampus

Regulated entity: 2-(((R)-2,3-Dihydroxypropyl)phosphoryloxy)-N,N,N-trimethylethanaminium
Identifier: CID:439285